Curated chemical-gene interactions, Comparative Toxicogenomics Database
Organism: Rodentia

Interactions in context:
- the compound inhibits the reaction [mangostin results in increased expression of HTR2A mRNA] (PMID 21440614)
- the compound inhibits the reaction [mangostin results in increased expression of HTR2C mRNA] (PMID 21440614)
- Palonosetron inhibits the reaction [the compound promotes the reaction [TAC1 protein results in increased abundance of Calcium]] (PMID 20724484)
- the compound promotes the reaction [TAC1 protein results in increased abundance of Calcium] (PMID 20724484)

Compound: Serotonin (MeSH D012701)
